# dopamine receptor D3
KEGG ortholog K04146
Symbol: DRD3

[Pathways]
  Neuroactive ligand-receptor interaction (map04080)
  Hormone signaling (map04081)
  Neuroactive ligand signaling (map04082)
  Dopaminergic synapse (map04728)

[Diseases]
  Essential tremor (H01577)
  Schizophrenia (H01649)

[Functional classification]
  KEGG Orthology (KO) > Brite Hierarchies > Protein families: signaling and cellular processes > G protein-coupled receptors
  G protein-coupled receptors > Rhodopsin family > Biogenic amine > Dopamine

[Genes in model organisms]
  Homo sapiens (human): DRD3
  Mus musculus (house mouse): Drd3
  Rattus norvegicus (rat): Drd3
  Danio rerio (zebrafish): drd3

[Cross-references]
  GO: 0001591
  TC: 9.A.14.3.9

[References]
  Villar VA et al. G protein-coupled receptor kinase 4 (GRK4) regulates the phosphorylation and function of the dopamine D3 receptor. J Biol Chem 284:21425-34 (2009) doi:10.1074/jbc.M109.003665
  Schmauss C et al. Selective loss of dopamine D3-type receptor mRNA expression in parietal and motor cortices of patients with chronic schizophrenia. Proc Natl Acad Sci U S A 90:8942-6 (1993) PMID:8415635
